ricinoleate biosynthesis

Organisms with evidence: Ricinus communis, Physaria fendleri, Physaria lindheimeri, Arabidopsis thaliana
Source: MetaCyc

Identifier: PWY-7618
Pathway class: Hydroxylated Fatty Acid Biosynthesis; Unsaturated Fatty Acid Biosynthesis
Linked pathways: oleoyl-CoA -> oleate biosynthesis I (plants)
Expected taxonomic range: Viridiplantae

Reaction steps:
1. a 1-acyl,2-oleoyl-sn-glycerol + CDP-choline => a 1-acyl-2-oleoyl-sn-glycero-3-phosphocholine + CMP + H+ (EC 2.7.8.2; RXN-19426)
   enzyme: cholinephosphotransferase (aminoalcoholphosphotransferase), gene not recorded
2. a 1-acyl-2-oleoyl-sn-glycero-3-phosphocholine + oxygen + 2 ferrocytochrome b5 + 2 H+ => a 1-acyl-2-ricinoleoyl-sn-glycero-3-phosphocholine + H2O + 2 ferricytochrome b5 (EC 1.14.18.4; PHOSPHATIDYLCHOLINE-12-MONOOXYGENASE-RXN)
   enzyme: oleate 12-hydroxylase [Ricinus communis], encoded by FAH12 (RCOM_0146820)
   enzyme: oleoyl-lipid 12-hydroxylase [Physaria fendleri], encoded by AH12 (O81094)
   enzyme: oleoyl-[lipid] 12-hydroxylase [Physaria lindheimeri], encoded by AH12 (A5HB93)
   enzyme: oleoyl-[lipid] 12-hydroxylase [Ricinus communis], encoded by FAH12 (RCOM_0146820)
3. a 1-acyl-2-ricinoleoyl-sn-glycero-3-phosphocholine + coenzyme A <=> ricinoleoyl-CoA + a 1-acyl-2-lyso-sn-glycero-3-phosphocholine (EC 2.3.1.23; RXN-19425)
   enzyme: lysophospholipid ricinoloyltransferase [Arabidopsis thaliana], encoded by LPLAT1 (At1g12640)

Genes (3): FAH12, AH12, LPLAT1
